EC 3.4.22.B63: sortase C (BRENDA)
Reaction: The enzyme from Bacillus anthracis cleaves the LPNT-/-A sorting signal of BasH and BasI, thereby anchoring both polypeptides to the cell wall envelope of sporulating bacilli [17074072]. The enzymes from Streptococcus pneumoniae and Enterococcus faecalis are required for efficient pilus assembly.
Class: Hydrolases > Acting on peptide bonds (peptidases) > Cysteine endopeptidases
Synonyms: pilus-associated sortase C, sortase C, sortase C1, sortase C2, sortaseC1, Srt-2, SrtC, SrtC-1, SrtC-2, SrtC-3, SrtC1, SrtC2, yhhA

Protein:
- Streptococcus pneumoniae, Streptococcus pyogenes, Bacillus anthracis, Enterococcus faecalis, Enterococcus faecalis OG1RF, Streptococcus agalactiae, Streptococcus agalactiae 2603 V/R, no activity in Homo sapiens [Neiers 2009a, Barnett 2004, Marraffini 2007, LeMieux 2008, Kline 2009, Nallapareddy 2006, Marraffini 2006, Fไlker 2008, Khare 2011b, Mangal 2023]
- A4VY75 (serotype 2); Streptococcus suis, Streptococcus suis 05ZYH33 [Lu 2011]
- Q48VN6 (multi-drug resistant Streptococcus pyogenes (MDRSP)); Streptococcus pyogenes serotype M28, Streptococcus pyogenes serotype M28 MGAS6180 [Mangal 2023]
- Q69EY7; Streptococcus agalactiae [Cozzi 2011]
- SAG0647 (Q8E0S7); Streptococcus agalactiae serogroup V, Streptococcus agalactiae serogroup V ATCC BAA-611 [Khare 2011a]
- SAG0647 (Q8E0S7) (group B); Streptococcus agalactiae serogroup V, Streptococcus agalactiae serogroup V ATCC BAA-611 [Cozzi 2012]
- SP_0467 (A0A0H2UNU0); Streptococcus pneumoniae [Neiers 2009b]
- yhhA (Q9CHH2); Lactococcus lactis, Lactococcus lactis IL1403 [Oxaran 2012]

Natural substrates and products:
- SrtC-1, SrtC-2, and SrtC-3 are responsible for RlrA pilus assembly and exhibit functional redundancy with respect to backbone assembly and cell wall localization. SrtC-3 is required for the incorporation of the accessory subunits RrgA and RrgC. Deleterious effect on pilus assembly upon alteration of the cell wall sorting signals of the accessory subunit proteins; Streptococcus pneumoniae [LeMieux 2008]
- assembly of pili and their cell wall attachment occur via a mechanism of cross-linking of the Ebp proteins (EbpA, EbpB, and EbpC) by SrtC. SrtC is important for biofilm production of Enterococcus faecalis strain OG1RF; Enterococcus faecalis, Enterococcus faecalis OG1RF [Nallapareddy 2006]
- of the three genes for structural subunits, rrgB encodes the major pilin, while rrgA and rrgC encode ancillary pilin subunits decorating the pilus shaft and tip. Deletion of all three pilus associated sortase genes, srtB, srtC and srtD, completely prevents pilus biogenesis. Both SrtB and SrtC act as pilus subunit polymerases, with SrtB processing all three pilus subunit proteins, while SrtC processes only RrgB and RrgA; Streptococcus pneumoniae [Fไlker 2008]
- pilus-associated sortase C from Streptococcus pneumoniae acts as a polymerase for the pilus subunit proteins RrgA and RrgB; Streptococcus pneumoniae [Neiers 2009a]
- the enzyme is required for efficient pilusassembly; Enterococcus faecalis [Kline 2009]
- BasH polypeptide + H2O -> ? (sortase C cleaves the LPNTA sorting signal of BasH and BasI, thereby anchoring both polypeptides to the cell wall envelope of sporulating bacilli. Sortase C specifically recognizes and cleaves the LPNTA motif. SrtCDELTAN (with a replacement of the N-terminal signal peptide of sortase C for six histidy) cleaves peptides encompassing the LPNTA motif between threonine and alanine. Sortase C substrate BasH is expressed in the forespore); Bacillus anthracis [Marraffini 2006]
- BasI polypeptide + H2O -> ? (sortase C cleaves the LPNTA sorting signal of BasH and BasI, thereby anchoring both polypeptides to the cell wall envelope of sporulating bacilli. Sortase C specifically recognizes and cleaves the LPNTA motif. SrtCDELTAN (with a replacement of the N-terminal signal peptide of sortase C for six histidy) cleaves peptides encompassing the LPNTA motif between threonine and alanine); Bacillus anthracis [Marraffini 2006]
- BasI polypeptide + H2O -> ? (the LPNTA motif of BasI is cleaved between the threonine and the alanine residue. The C-terminal carboxyl group of threonine is subsequently amide linked to the side chain amino group of diaminopimelic acid within the wall peptides of Bacillus anthracis peptidoglycan (predivisional cell envelope). Sortase C with an active-site cysteine and the LPNTA sorting signal of BasI are required for anchoring of the polypeptide to the cell wall envelope); Bacillus anthracis [Marraffini 2007]
- Dabcyl-ancillary protein 1-Edans + H2O -> ? (preferred substrate of SrtC2); Streptococcus agalactiae serogroup V, Streptococcus agalactiae serogroup V ATCC BAA-611 [Cozzi 2012]
- Dabcyl-ancillary protein 2-Edans + H2O -> ? (preferred substrate of SrtC1); Streptococcus agalactiae serogroup V, Streptococcus agalactiae serogroup V ATCC BAA-611 [Cozzi 2012]
- Dabcyl-BP-1 peptide-Edans + H2O -> ?; Streptococcus agalactiae serogroup V, Streptococcus agalactiae serogroup V ATCC BAA-611 [Cozzi 2012]
- surface protein containing a QVPTGV motif + H2O -> ? (SrtC2 anchors a surface protein containing a QVPTGV motif (followed by a hydrophobic region and a charged tail) to the cell wall); Streptococcus pyogenes [Barnett 2004]

Substrates and products:
- BasH polypeptide + H2O -> ? (sortase C specifically recognizes and cleaves the BasI LPNTA motif. SrtCDELTAN (with a replacement of the N-terminal signal peptide of sortase C for six histidy) cleaves peptides encompassing the LPNTA motif between threonine and alanine. Sortase C substrate BasH is expressed in the forespore); Bacillus anthracis [Marraffini 2006]
- BasI polypeptide + H2O -> ? (sortase C specifically recognizes and cleaves the BasI LPNTA motif. SrtCDELTAN (with a replacement of the N-terminal signal peptide of sortase C for six histidy) cleaves peptides encompassing the LPNTA motif between threonine and alanine); Bacillus anthracis [Marraffini 2006]
- BasI polypeptide + H2O -> ? (the LPNTA motif of BasI polypeptide is cleaved between the threonine and the alanine residue. The C-terminal carboxyl group of threonine is subsequently amide-linked to the side chain amino group of diaminopimelic acid within the wall peptides of Bacillus anthracis peptidoglycan); Bacillus anthracis [Marraffini 2007]
- Dabcyl-KKVTIPQTGGIGT-EDANS + H2O -> ?; Streptococcus agalactiae [Cozzi 2011]

Metals and ions:
- SrtC1 is not involved in calcium binding; Streptococcus agalactiae [Cozzi 2011]

Inhibitors (-):
- identification and prioritization of promising lead molecules from extracts of Syzygium aromaticum against sortase C, virtual screening with an in-house library of phytochemicals from Syzygium aromaticum and molecular docking studies are performed, analysis of the drug-like and pharmacokinetic properties, molecular dynamics simulations of the protein-ligand complexes of the selected ligands, binding kinetics, overview. The possible binding site residues of Sortase C are Cys211, Leu161, and Leu221; Streptococcus pyogenes serotype M28 [Mangal 2023]
- (1R,2R,3S)-2,3,9,11,12,13,16,17,18-nonahydroxy-7,20-dioxo-1,2,3,4a,5,7,20,21a-octahydropyrano[3',2':3,4][2,6]benzodioxacycloundecino[9,8-a]oxanthren-1-yl 3,4,5-trihydroxybenzoate (syzyginin B); Streptococcus pyogenes serotype M28 [Mangal 2023]
- (5Z)-6,10,10-trimethyl-2-methylidenebicyclo[7.2.0]undec-5-en-3-ol; Streptococcus pyogenes serotype M28 [Mangal 2023]
- 1,5-anhydro-1-(5,7-dihydroxy-2-methyl-4-oxo-4H-1-benzopyran-8-yl)hexitol; Streptococcus pyogenes serotype M28 [Mangal 2023]
- 1-(6-hydroxy-2,4-dimethoxy-3-methylphenyl)ethan-1-one; Streptococcus pyogenes serotype M28 [Mangal 2023]
- 2,3,4,6-tetrakis-O-(3,4,5-trihydroxybenzoyl)-D-glucopyranose; Streptococcus pyogenes serotype M28 [Mangal 2023]
- 2,3-bis-O-galloyl-beta-D-glucopyranose; Streptococcus pyogenes serotype M28 [Mangal 2023]
- 2,3-dihydroxyolean-12-en-28-oic acid; Streptococcus pyogenes serotype M28 [Mangal 2023]
- 2-(trimethylammonium)ethyl thiol; Streptococcus agalactiae serogroup V [Khare 2011a]
- 2-Heptanol; Streptococcus pyogenes serotype M28 [Mangal 2023]
- 2-Heptanone; Streptococcus pyogenes serotype M28 [Mangal 2023]
- 2-methoxy-4-(prop-2-en-1-yl)phenyl acetate (acetyleugenol); Streptococcus pyogenes serotype M28 [Mangal 2023]
- 2-nonanol; Streptococcus pyogenes serotype M28 [Mangal 2023]
- 2-nonanone; Streptococcus pyogenes serotype M28 [Mangal 2023]
- 3,4,5-trihydroxy-2-[(13R,14R,15S)-2,3,4,5,7-pentahydroxy-9,17-dioxo-13,14,15-tris[(3,4,5-trihydroxybenzoyl)oxy]-9,11,11a,13,14,15,15a,17-octahydrodibenzo[g,i]pyrano[3,2-b][1,5]dioxacycloundecin-6-yl]benzoic acid (syzyginin A); Streptococcus pyogenes serotype M28 [Mangal 2023]
- beta-caryophyllene; Streptococcus pyogenes serotype M28 [Mangal 2023]
- biflorin; Streptococcus pyogenes serotype M28 [Mangal 2023]
- caryophyllone oxide; Streptococcus pyogenes serotype M28 [Mangal 2023]
- casuarictin; Streptococcus pyogenes serotype M28 [Mangal 2023]
- eugeniin; Streptococcus pyogenes serotype M28 [Mangal 2023]
- eugenin; Streptococcus pyogenes serotype M28 [Mangal 2023]
- eugenol; Streptococcus pyogenes serotype M28 [Mangal 2023]
- heptan-2-one; Streptococcus pyogenes serotype M28 [Mangal 2023]
- heptan-2-yl benzoate; Streptococcus pyogenes serotype M28 [Mangal 2023]
- isoeugenitol; Streptococcus pyogenes serotype M28 [Mangal 2023]
- methylmethane-thiosulphonate (hypothesis that the thiol of Cys181 functions as the active site SrtCDELTAN); Bacillus anthracis [Marraffini 2006]
- Naphthalene; Streptococcus pyogenes serotype M28 [Mangal 2023]
- penicillin G; Streptococcus pyogenes serotype M28 [Mangal 2023]
- pentagalloyl glucose; Streptococcus pyogenes serotype M28 [Mangal 2023]

KM:
- 0.00358 mM for Dabcyl-ancillary protein 1-Edans (wild type isoform SrtC1, at pH 7.5 and 37°C); Streptococcus agalactiae serogroup V [Cozzi 2012]
- 0.00569 mM for Dabcyl-ancillary protein 1-Edans (Y92A mutant isoform SrtC1, at pH 7.5 and 37°C); Streptococcus agalactiae serogroup V [Cozzi 2012]
- 0.006385 mM for Dabcyl-ancillary protein 1-Edans (wild type isoform SrtC2, at pH 7.5 and 37°C); Streptococcus agalactiae serogroup V [Cozzi 2012]
- 0.0138 mM for Dabcyl-KKVTIPQTGGIGT-EDANS (wild type enzyme, at 37°C in 20 mM HEPES (pH 7.5), 75 mM NaCl, and 1 mM dithiothreitol); Streptococcus agalactiae [Cozzi 2011]
- 0.01421 mM for Dabcyl-ancillary protein 2-Edans (Y92A mutant isoform SrtC1, at pH 7.5 and 37°C); Streptococcus agalactiae serogroup V [Cozzi 2012]
- 0.01639 mM for Dabcyl-ancillary protein 2-Edans (wild type isoform SrtC1, at pH 7.5 and 37°C); Streptococcus agalactiae serogroup V [Cozzi 2012]
- 0.01814 mM for Dabcyl-ancillary protein 2-Edans (F86A mutant isoform SrtC2, at pH 7.5 and 37°C); Streptococcus agalactiae serogroup V [Cozzi 2012]
- 0.02156 mM for Dabcyl-BP-1 peptide-Edans (wild type isoform SrtC2, at pH 7.5 and 37°C); Streptococcus agalactiae serogroup V [Cozzi 2012]
- 0.02733 mM for Dabcyl-ancillary protein 2-Edans (wild type isoform SrtC2, at pH 7.5 and 37°C); Streptococcus agalactiae serogroup V [Cozzi 2012]
- 0.0294 mM for Dabcyl-KKVTIPQTGGIGT-EDANS (mutant enzyme Y86A, at 37°C in 20 mM HEPES (pH 7.5), 75 mM NaCl, and 1 mM dithiothreitol); Streptococcus agalactiae [Cozzi 2011]
- 0.031 mM for Dabcyl-BP-1 peptide-Edans (wild type isoform SrtC1, at pH 7.5 and 37°C); Streptococcus agalactiae serogroup V [Cozzi 2012]
- 0.03235 mM for Dabcyl-BP-1 peptide-Edans (Y92A mutant isoform SrtC1, at pH 7.5 and 37°C); Streptococcus agalactiae serogroup V [Cozzi 2012]
- 0.04385 mM for Dabcyl-BP-1 peptide-Edans (F86A mutant isoform SrtC2, at pH 7.5 and 37°C); Streptococcus agalactiae serogroup V [Cozzi 2012]
- 0.06036 mM for Dabcyl-ancillary protein 1-Edans (F86A mutant isoform SrtC2, at pH 7.5 and 37°C); Streptococcus agalactiae serogroup V [Cozzi 2012]

kcat:
- 0.00041 s-1 for Dabcyl-ancillary protein 2-Edans (F86A mutant isoform SrtC2, at pH 7.5 and 37°C); Streptococcus agalactiae serogroup V [Cozzi 2012]
- 0.000436 s-1 for Dabcyl-ancillary protein 2-Edans (wild type isoform SrtC2, at pH 7.5 and 37°C); Streptococcus agalactiae serogroup V [Cozzi 2012]
- 0.000731 s-1 for Dabcyl-BP-1 peptide-Edans (wild type isoform SrtC2, at pH 7.5 and 37°C); Streptococcus agalactiae serogroup V [Cozzi 2012]
- 0.00077 s-1 for Dabcyl-ancillary protein 2-Edans (wild type isoform SrtC1, at pH 7.5 and 37°C); Streptococcus agalactiae serogroup V [Cozzi 2012]
- 0.00104 s-1 for Dabcyl-ancillary protein 1-Edans (wild type isoform SrtC2, at pH 7.5 and 37°C); Streptococcus agalactiae serogroup V [Cozzi 2012]
- 0.00106 s-1 for Dabcyl-BP-1 peptide-Edans (F86A mutant isoform SrtC2, at pH 7.5 and 37°C); Streptococcus agalactiae serogroup V [Cozzi 2012]
- 0.00113 s-1 for Dabcyl-ancillary protein 2-Edans (Y92A mutant isoform SrtC1, at pH 7.5 and 37°C); Streptococcus agalactiae serogroup V [Cozzi 2012]
- 0.00116 s-1 for Dabcyl-ancillary protein 1-Edans (wild type isoform SrtC1, at pH 7.5 and 37°C); Streptococcus agalactiae serogroup V [Cozzi 2012]
- 0.00177 s-1 for Dabcyl-BP-1 peptide-Edans (wild type isoform SrtC1, at pH 7.5 and 37°C); Streptococcus agalactiae serogroup V [Cozzi 2012]
- 0.00216 s-1 for Dabcyl-ancillary protein 1-Edans (Y92A mutant isoform SrtC1, at pH 7.5 and 37°C); Streptococcus agalactiae serogroup V [Cozzi 2012]
- 0.00298 s-1 for Dabcyl-BP-1 peptide-Edans (Y92A mutant isoform SrtC1, at pH 7.5 and 37°C); Streptococcus agalactiae serogroup V [Cozzi 2012]
- 0.0049 s-1 for Dabcyl-ancillary protein 1-Edans (F86A mutant isoform SrtC2, at pH 7.5 and 37°C); Streptococcus agalactiae serogroup V [Cozzi 2012]

kcat/KM:
- 159 mM-1 s-1 for Dabcyl-ancillary protein 2-Edans (wild type isoform SrtC2, at pH 7.5 and 37°C); Streptococcus agalactiae serogroup V [Cozzi 2012]
- 16.2 mM-1 s-1 for Dabcyl-ancillary protein 1-Edans (wild type isoform SrtC2, at pH 7.5 and 37°C); Streptococcus agalactiae serogroup V [Cozzi 2012]
- 226 mM-1 s-1 for Dabcyl-ancillary protein 2-Edans (F86A mutant isoform SrtC2, at pH 7.5 and 37°C); Streptococcus agalactiae serogroup V [Cozzi 2012]
- 243 mM-1 s-1 for Dabcyl-BP-1 peptide-Edans (F86A mutant isoform SrtC2, at pH 7.5 and 37°C); Streptococcus agalactiae serogroup V [Cozzi 2012]
- 32.5 mM-1 s-1 for Dabcyl-ancillary protein 1-Edans (wild type isoform SrtC1, at pH 7.5 and 37°C); Streptococcus agalactiae serogroup V [Cozzi 2012]
- 339 mM-1 s-1 for Dabcyl-BP-1 peptide-Edans (wild type isoform SrtC2, at pH 7.5 and 37°C); Streptococcus agalactiae serogroup V [Cozzi 2012]
- 38.1 mM-1 s-1 for Dabcyl-ancillary protein 1-Edans (Y92A mutant isoform SrtC1, at pH 7.5 and 37°C); Streptococcus agalactiae serogroup V [Cozzi 2012]
- 470 mM-1 s-1 for Dabcyl-ancillary protein 2-Edans (wild type isoform SrtC1, at pH 7.5 and 37°C); Streptococcus agalactiae serogroup V [Cozzi 2012]
- 570 mM-1 s-1 for Dabcyl-BP-1 peptide-Edans (wild type isoform SrtC1, at pH 7.5 and 37°C); Streptococcus agalactiae serogroup V [Cozzi 2012]
- 797 mM-1 s-1 for Dabcyl-ancillary protein 2-Edans (Y92A mutant isoform SrtC1, at pH 7.5 and 37°C); Streptococcus agalactiae serogroup V [Cozzi 2012]
- 810 mM-1 s-1 for Dabcyl-ancillary protein 1-Edans (F86A mutant isoform SrtC2, at pH 7.5 and 37°C); Streptococcus agalactiae serogroup V [Cozzi 2012]
- 922 mM-1 s-1 for Dabcyl-BP-1 peptide-Edans (Y92A mutant isoform SrtC1, at pH 7.5 and 37°C); Streptococcus agalactiae serogroup V [Cozzi 2012]

Function:
- homology three-dimensional enzyme protein structure modelling using the crystal structure of Sortase C from Streptococcus pneumoniae, overview; Streptococcus pyogenes serotype M28 [Mangal 2023]
- physiological function (incorporation of the minor pilin GBS52 into the pilus structure requires SrtC1); Streptococcus agalactiae [Khare 2011b]
- physiological function (oligomerization of pilin subunits is catalyzed by sortase C. The class C sortase locus contains all the genes for pilus biogenesis); Lactococcus lactis [Oxaran 2012]
- physiological function (sortases are extracellular transpeptidases that play an essential role in the adhesion of secreted proteins to the peptidoglycan layer of the cell wall of Gram-negative bacteria); Streptococcus pyogenes serotype M28 [Mangal 2023]

Localisation:
- membrane; Streptococcus agalactiae [Cozzi 2011]
- membrane (focal localization of SrtC is necessary for efficient pilus formation); Enterococcus faecalis [Kline 2009]

Source tissue:
- spore (srtC is expressed during sporulation); Bacillus anthracis [Marraffini 2006]

Variants:
- mutation or deletion of the positively charged domain flanking a transmembrane helix in SrtC abolishes both its retention at single foci and its function in efficient pilus assembly. This positively charged domain can act as a localization retention signal for the focal compartmentalization of membrane proteins; Enterococcus faecalis [Kline 2009]
- C219A/H157A/R228A (inactive); Streptococcus agalactiae [Cozzi 2011]
- D84A (the mutation in the lid does not abrogate pilus protein polymerization); Streptococcus agalactiae [Cozzi 2011]
- F86A (the mutant shows decreased catalytic efficiency compared to the wild type); Streptococcus agalactiae serogroup V [Cozzi 2012]
- Y86A (the mutant show an increased Km value compared to the wild type enzyme, the mutation in the lid does not abrogate pilus protein polymerization); Streptococcus agalactiae [Cozzi 2011]
- Y92A (the mutant shows increased catalytic efficiency compared to the wild type); Streptococcus agalactiae serogroup V [Cozzi 2012]

Subunits:
- secondary structure prediction of sortase C; Streptococcus pyogenes serotype M28 [Mangal 2023]
- x * 28000, SDS-PAGE; Streptococcus agalactiae [Cozzi 2011]
- dimer (x-ray crystallography); Streptococcus agalactiae [Khare 2011b]
- monomer (gel filtration); Streptococcus agalactiae serogroup V [Cozzi 2012]

Molecular weight:
- 24010 Da (electrospray mass spectrometry analysis); Streptococcus pneumoniae [Neiers 2009a]
- 28000 Da (x * 28000, SDS-PAGE); Streptococcus agalactiae [Cozzi 2011]

Crystal structure:
- apoprotein, hanging drop vapor diffusion method, using 15-25% (w/v) polyethylene glycol 3350 and 0.2 M Tris buffer (pH 8.0-8.8) and 0.2 M ammonium acetate at 4°C. In complex with inhibitor 2-(trimethylammonium)ethyl thiol, hanging drop vapor diffusion method, using 1.6 M ammonium sulfate, 5% (w/v) polyethylene glycol 3350, and sodium cacodylate (pH 6.5) at 4°C; Streptococcus agalactiae serogroup V [Khare 2011a]
- hanging drop vapor diffusion method, using 0.1 M Tris-HCl pH 8.5, 0.54 M sodium citrate, 8% (v/v) iso-propanol, 8% (v/v) tert-butanol; Streptococcus suis [Lu 2011]
- hanging drop vapor diffusion method, using 10% (w/v) PEG monomethyl ether 2000 and 100 mM MES (pH 6.4); Streptococcus agalactiae [Khare 2011b]
- isofofm SrtC1, hanging drop vapor diffusion method, using 0.4 M sodium formate, 0.1 M Bis-Tris propane pH 6.5, and 22% (w/v) PEG 3350. Isoform SrtC1, hanging drop vapor diffusion method, using 0.26 M CaCl2, 19% (w/v) PEG 6000, 0.1 M HEPES pH 7.0; Streptococcus agalactiae serogroup V [Cozzi 2012]
- sitting drop vapor diffusion method; Streptococcus pneumoniae [Neiers 2009b]
- sitting drop vapor diffusion method, using 100 mM Tris (pH 8.5), 200 mM NaOAc, and 30% (w/v) PEG-4000; Streptococcus agalactiae [Cozzi 2011]
- three different crystals are obtained using both the sitting-drop and hanging-drop vapour-diffusion methods. The three crystals belonged to different space groups and diffracted to resolutions ranging between 2.3 and 1.7 A. One crystal form belongs to space group P212121, with unit cell parameters a = 48.9, b = 96.9, c = 98.9 A, alpha = beta = gamma = 90°. The other two crystal forms belong to space group P222, with unit-cell parameters a = 48.8, b = 97.2, c= 99.2 A, alpha = beta = gamma = 90° and a = 48.6, b= 96.5, c = 98.8 A, alpha = beta = gamma = 90°, respectively; Streptococcus pneumoniae [Neiers 2009a]

Cloning:
- expressed in Escherichia coli; Lactococcus lactis [Oxaran 2012]
- expressed in Escherichia coli B834(DE3) cells; Streptococcus agalactiae serogroup V [Khare 2011a]
- expressed in Escherichia coli BL21(DE3) cells; Streptococcus suis [Lu 2011]
- expressed in Escherichia coli BL21(DE3) pLysS; Streptococcus pneumoniae [Neiers 2009b]
- expressed in Escherichia coli M15 [pREP4] cells; Streptococcus agalactiae [Khare 2011b]
- expressed in Escherichia coli Rosetta (DE3) pLysS cells; Streptococcus agalactiae serogroup V [Cozzi 2012]
- SrtC protein is cloned into plasmid pET24c and expressed in Escherichia coli without any tag; Streptococcus pneumoniae [Neiers 2009a]
- SrtCDELTAN (with a replacement of the N-terminal signal peptide of sortase C for six histidy) is expressed in Escherichia coli; Bacillus anthracis [Marraffini 2006]

Purification:
- His-Trap column chromatography, and Superdex 75 gel filtration; Streptococcus agalactiae serogroup V [Cozzi 2012]
- Ni-NTA column chromatography; Streptococcus agalactiae [Khare 2011b]
- Ni-NTA resin column chromatography, and Superdex 75 gel filtration; Streptococcus suis [Lu 2011]
- SrtCDELTAN (with a replacement of the N-terminal signal peptide of sortase C for six histidy) is expressed in Escherichia coli; Bacillus anthracis [Marraffini 2006]

Names used:
- Class C sortase protein SrtC (UniProt); Streptococcus pyogenes serotype M28 [Mangal 2023]
- pilus-associated sortase C; Streptococcus pneumoniae [Neiers 2009b]
- sortase C; Enterococcus faecalis, Streptococcus pneumoniae, Streptococcus pyogenes serotype M28 [Nallapareddy 2006, Neiers 2009b, Mangal 2023]
- sortase C1; Streptococcus agalactiae, Streptococcus agalactiae serogroup V [Cozzi 2011, Khare 2011a, Khare 2011b, Cozzi 2012]
- sortase C2; Streptococcus agalactiae serogroup V [Cozzi 2012]
- sortaseC1; Streptococcus suis [Lu 2011]
- Srt-2; Streptococcus pneumoniae [Neiers 2009a]
- SrtC; Streptococcus pneumoniae, Enterococcus faecalis, Bacillus anthracis, Lactococcus lactis, Streptococcus pyogenes serotype M28 [Neiers 2009a, Kline 2009, Nallapareddy 2006, Marraffini 2006, Neiers 2009b, Oxaran 2012, Mangal 2023]
- SrtC-1; Streptococcus pneumoniae [LeMieux 2008]
- SrtC-2; Streptococcus pneumoniae [LeMieux 2008]
- SrtC-3; Streptococcus pneumoniae [LeMieux 2008]
- SrtC1; Streptococcus agalactiae, Streptococcus agalactiae serogroup V [Cozzi 2011, Khare 2011a, Khare 2011b]
- SrtC1 (isoform); Streptococcus agalactiae serogroup V [Cozzi 2012]
- SrtC2; Streptococcus pyogenes [Barnett 2004]
- SrtC2 (isoform); Streptococcus agalactiae serogroup V [Cozzi 2012]
- yhhA; Lactococcus lactis [Oxaran 2012]

References:
[Neiers 2009a] Neiers, F.; Madhurantakam, C.; Fälker, S.; Normark, S.; Henriques-Normark, B.; Achour, A. Cloning, expression, purification, crystallization and preliminary X-ray analysis of the pilus-associated sortase C from Streptococcus pneumoniae (2009), Acta Crystallogr. Sect. F, 65, 55-58.
[Barnett 2004] Barnett, T.C.; Patel, A.R.; Scott, J.R. A novel sortase, SrtC2, from Streptococcus pyogenes anchors a surface protein containing a QVPTGV motif to the cell wall (2004), J. Bacteriol., 186, 5865-5875.
[Marraffini 2007] Marraffini, L.A.; Schneewind, O. Sortase C-mediated anchoring of BasI to the cell wall envelope of Bacillus anthracis (2007), J. Bacteriol., 189, 6425-6436.
[LeMieux 2008] LeMieux, J.; Woody, S.; Camilli, A. Roles of the sortases of Streptococcus pneumoniae in assembly of the RlrA pilus (2008), J. Bacteriol., 190, 6002-6013.
[Kline 2009] Kline, K.A.; Kau, A.L.; Chen, S.L.; Lim, A.; Pinkner, J.S.; Rosch, J.; Nallapareddy, S.R.; Murray, B.E.; Henriques-Normark, B.; Beatty, W.; Caparon, M.G.; Hultgren, S.J. Mechanism for sortase localization and role in efficient pilus assembly in Enterococcus faecalis (2009), J. Bacteriol., 191, 3237-3247.
[Nallapareddy 2006] Nallapareddy, S.R.; Singh, K.V.; Sillanpää, J.; Garsin, D.A.; Höök, M.; Erlandsen, S.L.; Murray, B.E. Endocarditis and biofilm-associated pili of Enterococcus faecalis (2006), J. Clin. Invest., 116, 2799-2807.
[Marraffini 2006] Marraffini, L.A.; Schneewind, O. Targeting proteins to the cell wall of sporulating Bacillus anthracis (2006), Mol. Microbiol., 62, 1402-1417.
[Fไlker 2008] Fไlker, S.; Nelson, A.L.; Morfeldt, E.; Jonas, K.; Hultenby, K.; Ries, J.; Melefors, O.; Normark, S.; Henriques-Normark, B. Sortase-mediated assembly and surface topology of adhesive pneumococcal pili (2008), Mol. Microbiol., 70, 595-607.
[Neiers 2009b] Neiers, F.; Madhurantakam, C.; Faelker, S.; Manzano, C.; Dessen, A.; Normark, S.; Henriques-Normark, B.; Achour, A. Two crystal structures of pneumococcal pilus sortase C provide novel insights into catalysis and substrate specificity (2009), J. Mol. Biol., 393, 704-716.
[Cozzi 2011] Cozzi, R.; Malito, E.; Nuccitelli, A.; DOnofrio, M.; Martinelli, M.; Ferlenghi, I.; Grandi, G.; Telford, J.L.; Maione, D.; Rinaudo, C.D. Structure analysis and site-directed mutagenesis of defined key residues and motives for pilus-related sortase C1 in group B Streptococcus (2011), FASEB J., 25, 1874-1886.
[Khare 2011a] Khare, B.; Fu, Z.Q.; Huang, I.H.; Ton-That, H.; Narayana, S.V. The crystal structure analysis of group B Streptococcus sortase C1: a model for the "lid" movement upon substrate binding (2011), J. Mol. Biol., 414, 563-577.
[Khare 2011b] Khare, B.; Krishnan, V.; Rajashankar, K.R.; I-Hsiu, H.; Xin, M.; Ton-That, H.; Narayana, S.V. Structural differences between the Streptococcus agalactiae housekeeping and pilus-specific sortases: SrtA and SrtC1 (2011), PLoS ONE, 6, e22995.
[Lu 2011] Lu, G.; Qi, J.; Gao, F.; Yan, J.; Tang, J.; Gao, G. A novel "open-form" structure of sortaseC from Streptococcus suis (2011), Proteins, 79, 2764-2769.
[Cozzi 2012] Cozzi, R.; Prigozhin, D.; Rosini, R.; Abate, F.; Bottomley, M.J.; Grandi, G.; Telford, J.L.; Rinaudo, C.D.; Maione, D.; Alber, T. Structural basis for group B Streptococcus pilus 1 sortases C regulation and specificity (2012), PLoS ONE, 7, e49048.
[Oxaran 2012] Oxaran, V.; Ledue-Clier, F.; Dieye, Y.; Herry, J.M.; Pechoux, C.; Meylheuc, T.; Briandet, R.; Juillard, V.; Piard, J.C. Pilus biogenesis in Lactococcus lactis: molecular characterization and role in aggregation and biofilm formation (2012), PLoS ONE, 7, e50989.
[Mangal 2023] Mangal, P.; Jha, R.K.; Jain, M.; Singh, A.K.; Muthukumaran, J. Identification and prioritization of promising lead molecules from Syzygium aromaticum against Sortase C from Streptococcus pyogenes an in silico investigation (2023), J. Biomol. Struct. Dyn., 41, 5418-5435.